Pathway figure: Genomic context and biosynthetic pathway of CA in S
Paper: Integrated genomic-transcriptomic analysis of clavulanic acid production in differentially productive Streptomyces clavuligerus strains. Junpyo Gong, et al. Sci Rep. 2025;15(NA). PMC12749726, F1

Caption: Genomic context and biosynthetic pathway of CA in S. clavuligerus. (A) Organization of CA-related gene clusters on the linear chromosome (blue) and the plasmid (orange). Shading denotes clusters: light blue, the core CA biosynthetic cluster; purple, the separate clavam cluster; red, the plasmid-borne paralogous clavaminic acid biosynthetic cluster. (B) Schematic of precursor supply and the CA biosynthetic pathway, adapted from the KEGG PATHWAY database12. The arginine biosynthetic pathway is shaded in green and the CA biosynthetic pathway in red. Enzymes are color coded to match the encoding gene clusters in (Fig. 1A)
